MNXR178667: TRANS-RXNAVI-26458.ce.brachyexp.ADENOSINE5TRIPHOSPHO5ADENOSINE_ADENOSINE5TRIPHOSPHO5ADENOSINE

Reaction: P(1),P(3)-bis(5'-adenosyl) triphosphate (MNXM3683) [side 1] = P(1),P(3)-bis(5'-adenosyl) triphosphate (MNXM3683) [side 2]
Mass and charge balanced. Transport between compartments.
Compounds:
- P(1),P(3)-bis(5'-adenosyl) triphosphate (MNXM3683; chebi:58529), C20H24N10O16P3, charge -3, SMILES NC1=C2N=CN([C@@H]3O[C@H](COP(=O)([O-])OP(=O)([O-])OP(=O)([O-])OC[C@H]4O[C@@H](N5C=NC6=C(N)N=CN=C65)[C@H](O)[C@@H]4O)[C@@H](O)[C@H]3O)C2=NC=N1

The same reaction in each source database:
- ModelSEED rxn29198 (TRANS-RXNAVI-26458.ce.brachyexp.ADENOSINE5TRIPHOSPHO5ADENOSINE_ADENOSINE5TRIPHOSPHO5ADENOSINE): ApppA [outside] = ApppA [inside]
